Organism: Salmonella enterica subsp. enterica serovar Paratyphi A str. ATCC 9150
EC: 5.3.1.6
Specific function: Catalyzes the reversible conversion of ribose-5-phosphate to ribulose 5-phosphate.
Domains: Rib_5-P_isom_A (PF06026)

## Associated metabolites
ribose-5-phosphate

## Pathways
Biosynthesis of amino acids (map01230); Biosynthesis of secondary metabolites (map01110); Carbon metabolism (map01200); Microbial metabolism in diverse environments (map01120); Pentose phosphate pathway (map00030)

## Gene Ontology
Biological process: pentose-phosphate shunt, non-oxidative branch
Molecular function: ribose-5-phosphate isomerase activity

## References
PMID 15531882

Protein: Ribose-5-phosphate isomerase A (gene RPIA, UniProt Q5PJH1, HMDBP14175); also called Phosphoriboisomerase A, PRI